Candidate Homo sapiens genes, from OCR of the figure and alias matching: CGAS, TBK1, IRF3, PARP12, STAT3

Caption: cGAS-STING antitumoral and protumoral mechanisms. This graphical representation illustrates the antitumoral and protumoral roles played by the cGAS-STING signaling pathway. In tumor cells, the activation of the cGAS-STING pathway is predominantly triggered by CIN or DNA damage induced by chemo- and radiotherapy. Upon activation, double-stranded DNA fragments bind to cGAS, leading to the synthesis of cGAMP. Subsequently, cGAMP binds to STING dimers in the endoplasmic reticulum (ER) membrane, activating STING and causing its trafficking to an ER-Golgi intermediate compartment. In this compartment, TBK1 is recruited to phosphorylate STING, and this phosphorylation, in turn, recruits IRF3. Phosphorylated IRF3 can form dimers, translocate to the nucleus, and activate the transcription of target genes, including type I IFNs, that are released by tumor cells, recruiting antitumor immune cell populations. Conversely, a chronically low production of type I IFNs activates PARP12, whose overexpression is associated with poor prognosis in breast cancer patients. Furthermore, dysregulated cGAS-STING signaling can activate the transcription factor NF-κB, leading to chronic inflammation and tumor-promoting effects. This includes the activation of the IL-6-STAT3 axis, promoting pro-survival effects, tumor cell proliferation, and PD-L1 expression, resulting in immune escape. Mutated forms of p53 play a role in the transition from the canonical cGAS-STING-TBK1-IRF3 signaling to the cGAS-STING-NF-κB signaling, contributing to the tumor-promoting effects of the cGAS-STING pathway. Created with BioRender.com (accessed on 14 November 2023)
Paper: The Role of the Toll-like Receptor 2 and the cGAS-STING Pathways in Breast Cancer: Friends or Foes?. Chiara Cossu, et al. Int J Mol Sci. 2024 Jan;25(1). PMC10778705, F3
Pathway figure: cGAS-STING antitumoral and protumoral mechanisms
